5-MeOT (cpd03370) in ModelSEED biochemistry

formula C11H15N2O, charge 1, mass 191.0; SMILES COc1ccc2[nH]cc(CC[NH3+])c2c1; InChIKey JTEJPPKMYBDEMY-UHFFFAOYSA-O

Synonyms: 2-(5-methoxy-1H-indol-3-yl)ethanaminium; 5-Methoxytryptamine; 5-methoxytryptamine; 5-methoxytryptamine cation; 5-methoxytryptaminium; O-methylserotonin; O-methylserotonin(1+); methoxytryptamine

KEGG C05659; MetaCyc CPD-12018; ChEBI 166874

Formed in:
- Serotonin + Activated methyl group <=> 5-MeOT (rxn06277, EC 2.1.1.-)
- 5-Methyltetrahydrofolate + Serotonin => Tetrahydrofolate + 5-MeOT (rxn11970, EC 2.1.1.-)
- H2O + Melatonin <=> Acetate + 5-MeOT (rxn21367)
Consumed in:
- H2O + O2 + 5-MeOT => NH3 + H2O2 + 5-methoxyindoleacetaldehyde (rxn21368, EC 1.4.3.4)
- Acetyl-CoA + 5-MeOT <=> CoA + H+ + Melatonin (rxn56031)